Reaction: 2'-deoxycytidine (MNXM704) + hypoxanthine (MNXM732487) = cytosine (MNXM761) + 2'-deoxyinosine (MNXM935)
Mass and charge balanced.

The same reaction in each source database:
- SABIO-RK: Cytosine + Deoxyinosine = Hypoxanthine + 2'-Deoxycytidine

Names: nucleoside deoxyribosyltransferase
EC numbers: 2.4.2.6 (nucleoside deoxyribosyltransferase)
Source identifiers: SABIO-RK 12948
MetaNetX MNXR131624
